Text mining of the figure suggests these Homo sapiens genes: HGF, MTA1, SMAD2, FOXQ1, FGF19, FGFR4, CCR1, FRS2, GSK3B, SOX30, SOX1, SOX2, SOX4, SOX9, SOX11, SOX13, SOX12, SOX18, EZH2, DSC3, TWIST1, ALK, FGFBP1, GLS, JUP, GOT2, MCAM, PDGFRB, ITGA5, IGF1, ASNS, MMP7, FLT4, CCL7, CDH2, CDH1, IL6R, ETV6, SOX7, IGF2BP2, DHX9, GSCAR, NLRP3, E2F1, BMF, NUMB, PROM1, SRSF1

Caption: SOX TFs in critical positions of the signaling pathway that mediates EMT [76, 82, 85, 87, 132, 78–80, 86], invasion and metastasis [91–93, 96, 135], proliferation and apoptosis [59, 97, 99, 123, 124, 128], stemness of cancer [104, 105, 107, 108, 110, 111]
Paper: SOX on tumors, a comfort or a constraint?. Junqing Jiang, et al. Cell Death Discov. 2024;10(NA). PMC10853543, F4
Pathway figure: SOX TFs acts as the hub of signaling pathways in the tumorigenesis
